Signalling family: CDH1 signalling
Organism: Homo sapiens
Source: CellChatDB v2

Ligand -> receptor pairs (+ joins subunits):
- CDH1 -> ITGA2+ITGB1 (cell-cell contact; PMID 12392763)
- CDH1 -> ITGAE+ITGB7 (cell-cell contact; PMID 9425167)
- CDH1 -> KLRG1 (cell-cell contact; PMID 19604491)

Ligand-side genes: CDH1 (Cadherin-1)
Receptor genes: ITGA2 (Integrin alpha-2); ITGAE (Integrin alpha-E); ITGB1 (Integrin beta-1); ITGB7 (Integrin beta-7); KLRG1 (Killer cell lectin-like receptor subfamily G member 1)